Organism: Shewanella woodyi (strain ATCC 51908 / MS32)

Sub-pathway: 2-hydroxy-3-oxobutyl phosphate from D-ribulose 5-phosphate
Step 1 of 1: 3,4-dihydroxy-2-butanone 4-phosphate synthase, gene ribB (Swoo_4764), UniProt B1KNY2, EC 4.1.99.12
  D-ribulose 5-phosphate = (2S)-2-hydroxy-3-oxobutyl phosphate + formate + H(+) [RHEA:18457]
  Cofactors: Mg(2+), Mn(2+)
  Evidence for the pathway: by sequence model

Sub-pathway: 5-amino-6-(D-ribitylamino)uracil from GTP
Step 1 of 4: GTP cyclohydrolase-2, gene ribA (Swoo_3046), UniProt B1KLM0, EC 3.5.4.25
  GTP + 4 H2O = 2,5-diamino-6-hydroxy-4-(5-phosphoribosylamino)-pyrimidine + formate + 2 phosphate + 3 H(+) [RHEA:23704]
  Cofactors: Zn(2+)
  Function: Catalyzes the conversion of GTP to 2,5-diamino-6-ribosylamino-4(3H)-pyrimidinone 5'-phosphate (DARP), formate and pyrophosphate.
  Evidence for the pathway: by sequence model

Sub-pathway: riboflavin from 2-hydroxy-3-oxobutyl phosphate and 5-amino-6-(D-ribitylamino)uracil
Step 1 of 2: 6,7-dimethyl-8-ribityllumazine synthase, gene ribH (Swoo_1385), UniProt B1KJK4, EC 2.5.1.78
  (2S)-2-hydroxy-3-oxobutyl phosphate + 5-amino-6-(D-ribitylamino)uracil = 6,7-dimethyl-8-(1-D-ribityl)lumazine + phosphate + 2 H2O + H(+) [RHEA:26152]
  Function: Catalyzes the formation of 6,7-dimethyl-8-ribityllumazine by condensation of 5-amino-6-(D-ribitylamino)uracil with 3,4-dihydroxy-2-butanone 4-phosphate. This is the penultimate step in the biosynthesis of riboflavin.
  Evidence for the pathway: by sequence model

Pathway: riboflavin biosynthesis (cofactor biosynthesis) in Shewanella woodyi (strain ATCC 51908 / MS32).
